A compound

Properties:
Formula: C26H29NO5
Exact mass: 435.2046
Mol weight: 435.51

Name of this compound: Cryogenine
KEGG compound C10585
Also called: Lythran-12-one, 4'',5''-dimethoxy-2'-hydroxy-, (10-alpha)-; Vertine

Cross-references:
CAS: 10308-13-1
PubChem: 12768
ChEBI: 3929
KNApSAcK: C00002330
NIKKAJI: J15.654J
